exportome

Organism: Plasmodium falciparum 3D7
Source: Malaria Parasite Metabolic Pathways (MPMP)

Roles in the map and the genes that fill them:
- PF3D7_1339900: ABC transporter B family member 5, putative, ABCB5
- PF3D7_1246200: actin I
- PF3D7_1316200: ADP-ribosylation factor, putative
- PF3D7_1001400: exported lipase 1
- PF3D7_1001600: exported lipase 2
- PF3D7_0301300
- PF3D7_1133400: apical membrane antigen 1
- PF3D7_1401300: proline aminopeptidase
- PF3D7_0931300: conserved plasmodium protein, unknown function
- PF3D7_1234400: microgamete surface protein migs, putative
- PF3D7_0619400: cell division cycle protein 48 homologue, putative
- PF3D7_0304600: circumsporozoite (CS) protein
- PF3D7_0220800
- PF3D7_0302500
- PF3D7_0302200: cytoadherence linked asexual protein 3.2
- PF3D7_0935800: cytoadherence linked asexual protein 9
- PF3D7_1208200: cysteine repeat modular protein 3
- PF3D7_1458000: cysteine proteinase falcipain 1
- PF3D7_1039100
- PF3D7_0220100: DnaJ protein, putative
- PF3D7_1143200: DnaJ protein, putative
- PF3D7_1401100: DnaJ protein, putative
- PF3D7_0201700: DnaJ protein, putative
- PF3D7_0220400
- PF3D7_0102500: erythrocyte binding antigen-181
- PF3D7_1357000: elongation factor 1-alpha
- PF3D7_0731100: gametocyte exported protein 11 EMP1-trafficking protein
- PF3D7_1478600: EMP1-trafficking protein
- PF3D7_0202200: EMP1-trafficking protein
- PF3D7_0730900: EMP1-trafficking protein
- PF3D7_1002100
- PF3D7_1302000: EMP1-trafficking protein
- PF3D7_0101400: exported protein family 1, pseudogene
- PF3D7_0101200
- PF3D7_0101100: exported protein family 4 Plasmodium exported protein (hyp5), unknown function
- PF3D7_1371600
- PF3D7_0201900: erythrocyte membrane protein 3
- PF3D7_0410000: erythrocyte vesicle protein 1
- PF3D7_1033200
- PF3D7_0202500: early transcribed membrane protein 2
- PF3D7_0423700: early transcribed membrane protein 4
- PF3D7_1121600: parasitophorous vacuole membrane antigen QF 116 exported protein 1 circumsporozoite-related antigen
- PF3D7_1471100: exported protein 2
- PF3D7_1301400
- PF3D7_0702500: Plasmodium exported protein, unknown function
- PF3D7_1148900
- PF3D7_1353100: Plasmodium exported protein, unknown function
- PF3D7_0402400: Plasmodium exported protein, unknown function gametocyte exported protein 18
- PF3D7_0501000: Plasmodium exported protein, unknown function
- PF3D7_0114000
- PF3D7_0701500: Plasmodium exported protein (hyp4), unknown function exported protein family 3
- PF3D7_1039800: Plasmodium exported protein (hyp4), unknown function exported protein family 3
- PF3D7_1101600: exported protein family 3 Plasmodium exported protein (hyp4), unknown function
- PF3D7_0114200: Plasmodium exported protein (hyp4), unknown function exported protein family 3
- PF3D7_0222200
- PF3D7_0324200: Plasmodium exported protein (hyp4), unknown function exported protein family 3
- PF3D7_0601100: exported protein family 3 Plasmodium exported protein (hyp4), unknown function
- PF3D7_0631500: Plasmodium exported protein (hyp4), unknown function exported protein family 3
- PF3D7_1039900: Plasmodium exported protein (hyp5), unknown function exported protein family 4
- PF3D7_0324300: Plasmodium exported protein (hyp5), unknown function exported protein family 4
- PF3D7_0631600: Plasmodium exported protein (hyp5), unknown function exported protein family 4
- PF3D7_0222300
- PF3D7_0718100: exported serine/threonine protein kinase
- PF3D7_0102600
- PF3D7_1200800: serine/threonine protein kinase, FIKK family
- PF3D7_0424500: serine/threonine protein kinase, FIKK family
- PF3D7_0902200: serine/threonine protein kinase, FIKK family
- PF3D7_0902500: serine/threonine protein kinase, FIKK family
- PF3D7_1253000: gametocyte exported protein 1 gametocyte erythrocyte cytosolic protein
- PF3D7_1038400: gametocyte-specific protein
- PF3D7_1462800: glyceraldehyde-3-phosphate dehydrogenase
- PF3D7_1016300: glycophorin binding protein
- PF3D7_0113000: glutamic acid-rich protein
- PF3D7_1301200: glycophorin binding protein
- PF3D7_1401000: GBPH protein
- PF3D7_1116800
- PF3D7_0113700: heat shock protein 40, type II
- PF3D7_0501100: co-chaperone j domain protein jdp
- PF3D7_0831800: histidine-rich protein II
- PF3D7_1372200: histidine-rich protein III
- PF3D7_0818900: PfHsp70-1
- PF3D7_0831700: PfHsp70-x
- PF3D7_0202000
- PF3D7_1427100: lipase, putative
- PF3D7_0220000: liver stage antigen 3
- PF3D7_1201300: liver stage associated protein 1 early transcribed membrane protein
- PF3D7_1311800: M1-family alanyl aminopeptidase
- PF3D7_1353200: membrane associated histidine-rich protein 2
- PF3D7_1370300
- PF3D7_0500800
- PF3D7_1036300: merozoite surface protein
- PF3D7_0206800: merozoite surface protein 2
- PF3D7_0207000: merozoite surface protein 4
- PF3D7_0206900: merozoite surface protein 5
- PF3D7_1334300: MSP7-like protein
- PF3D7_1334500: MSP7-like protein
- PF3D7_1334700: MSP7-like protein
- PF3D7_0321200: UDP-N-acetylglucosamine--dolichyl-phosphate n-acetylglucosaminephosphotransferase, putative
- PF3D7_0310400
- PF3D7_0501200
- PF3D7_1313300: peptidyl-prolyl cis-trans isomerase, putative
- PF3D7_1216700: perforin-like protein 2
- PF3D7_1212100: peripheral plastid protein 1, putative
- PF3D7_1149000
- PF3D7_1373500: erythrocyte membrane protein 1, PfEMP1
- PF3D7_0632500: erythrocyte membrane protein 1, PfEMP1
- PF3D7_1300100
- PF3D7_0733000: erythrocyte membrane protein 1, PfEMP1
- PF3D7_0600200
- PF3D7_0632800
- PF3D7_0100100
- PF3D7_0115700: erythrocyte membrane protein 1, PfEMP1
- PF3D7_0200100
- PF3D7_0223500: erythrocyte membrane protein 1, PfEMP1
- PF3D7_0300100: erythrocyte membrane protein 1, PfEMP1
- PF3D7_0400100
- PF3D7_0400400: erythrocyte membrane protein 1, PfEMP1
- PF3D7_0412400
- PF3D7_0412700: erythrocyte membrane protein 1, PfEMP1
- PF3D7_0413100: erythrocyte membrane protein 1, PfEMP1
- PF3D7_0420700: erythrocyte membrane protein 1, PfEMP1
- PF3D7_0420900
- PF3D7_0421100: erythrocyte membrane protein 1, PfEMP1
- PF3D7_0421300: erythrocyte membrane protein 1, PfEMP1
- PF3D7_0425800
- PF3D7_0426000
- PF3D7_0500100: erythrocyte membrane protein 1, PfEMP1
- PF3D7_0533100
- PF3D7_0600400
- PF3D7_0711700: erythrocyte membrane protein 1, PfEMP1
- PF3D7_0712000: erythrocyte membrane protein 1, PfEMP1
- PF3D7_0712300: erythrocyte membrane protein 1, PfEMP1
- PF3D7_0712400
- PF3D7_0712600
- PF3D7_0712800: erythrocyte membrane protein 1, PfEMP1
- PF3D7_0712900: erythrocyte membrane protein 1, PfEMP1
- PF3D7_0800100: erythrocyte membrane protein 1, PfEMP1
- PF3D7_0800200: erythrocyte membrane protein 1, PfEMP1
- PF3D7_0800300: erythrocyte membrane protein 1, PfEMP1
- PF3D7_0808600: erythrocyte membrane protein 1, PfEMP1
- PF3D7_0808700: erythrocyte membrane protein 1, PfEMP1
- PF3D7_0809100
- PF3D7_0900100: erythrocyte membrane protein 1, PfEMP1
- PF3D7_1200600: erythrocyte membrane protein 1, PfEMP1
- PF3D7_1121700: ABC transporter F family member 2 protein GCN20
- PF3D7_1001900: Plasmodium exported protein (hyp16), unknown function
- PF3D7_0114100: Pfmc-2TM Maurer's cleft two transmembrane protein
- PF3D7_0101300
- PF3D7_0631400: Pfmc-2TM Maurer's cleft two transmembrane protein
- PF3D7_0701600: Pfmc-2TM Maurer's cleft two transmembrane protein
- PF3D7_0713100: Pfmc-2TM Maurer's cleft two transmembrane protein
- PF3D7_0700800: Pfmc-2TM Maurer's cleft two transmembrane protein
- PF3D7_1101700: Pfmc-2TM Maurer's cleft two transmembrane protein
- PF3D7_0222100
- PF3D7_0324100: Pfmc-2TM Maurer's cleft two transmembrane protein
- PF3D7_0601200: Pfmc-2TM Maurer's cleft two transmembrane protein
